L-leucine biosynthesis in Chlorobium luteolum (strain DSM 273 / BCRC 81028 / 2530) (Pelodictyon luteolum)

Class: Amino-acid biosynthesis

Sub-pathway: L-leucine from 3-methyl-2-oxobutanoate
Step 3 of 4: 3-isopropylmalate dehydrogenase, gene leuB (Plut_0603), UniProt Q3B595, EC 1.1.1.85
  (2R,3S)-3-isopropylmalate + NAD(+) = 4-methyl-2-oxopentanoate + CO2 + NADH [RHEA:32271]
  Cofactors: Mg(2+), Mn(2+)
  Location: Cytoplasm
  Evidence for the pathway: by sequence model
